Ubiquinone biosynthesis in Cupriavidus taiwanensis (strain DSM 17343 / BCRC 17206 / CCUG 44338 / CIP 107171 / LMG 19424 / R1) (Ralstonia taiwanensis (strain LMG 19424))

Class: Cofactor biosynthesis

Member: 3-demethoxyubiquinol 3-hydroxylase, gene coq7 (RALTA_A2739), UniProt B3R6W9, EC 1.14.99.60
  a 5-methoxy-2-methyl-3-(all-trans-polyprenyl)benzene-1,4-diol + AH2 + O2 = a 3-demethylubiquinol + A + H2O [RHEA:50908]
  Cofactors: Fe cation
  Location: Cell membrane; Peripheral membrane protein
  Evidence for the pathway: by sequence model
Member: 3-octaprenyl-4-hydroxybenzoate carboxy-lyase, gene ubiD (RALTA_A2343), UniProt B3R5V3, EC 4.1.1.98
  a 4-hydroxy-3-(all-trans-polyprenyl)benzoate + H(+) = a 2-(all-trans-polyprenyl)phenol + CO2 [RHEA:41680]
  Cofactors: prenylated FMN, Mn(2+)
  Location: Cell membrane; Peripheral membrane protein
  Function: Catalyzes the decarboxylation of 3-octaprenyl-4-hydroxy benzoate to 2-octaprenylphenol, an intermediate step in ubiquinone biosynthesis.
  Evidence for the pathway: by sequence model
Member: Ubiquinone/menaquinone biosynthesis C-methyltransferase UbiE, gene ubiE (RALTA_A0387), UniProt B2AH07, EC 2.1.1.163, 2.1.1.201
  a 2-demethylmenaquinol + S-adenosyl-L-methionine = a menaquinol + S-adenosyl-L-homocysteine + H(+) [RHEA:42640]
  a 2-methoxy-6-(all-trans-polyprenyl)benzene-1,4-diol + S-adenosyl-L-methionine = a 5-methoxy-2-methyl-3-(all-trans-polyprenyl)benzene-1,4-diol + S-adenosyl-L-homocysteine + H(+) [RHEA:28286]
  Function: Methyltransferase required for the conversion of demethylmenaquinol (DMKH2) to menaquinol (MKH2) and the conversion of 2-polyprenyl-6-methoxy-1,4-benzoquinol (DDMQH2) to 2-polyprenyl-3-methyl-6-methoxy-1,4-benzoquinol (DMQH2).
  Evidence for the pathway: by sequence model
